Possible Homo sapiens genes, matched automatically to the figure's text: SLC35B2, NRG1, HBEGF, GAS6, AXL, EGFR, ERBB3, YAP1
Possible Mus musculus genes, matched automatically to the figure's text: Slc35b2, Nrg1, Hbegf, Gas6, Axl, Egfr, Erbb3, Yap1

Caption: Graph illustrating the mechanism by which suppression of SLC35B2 re-sensitizes YAP1-driven melanoma cells to MAPK pathway inhibitors. YAP1-driven RTK activation through upregulation of RTKs and/or ligands mediates Vemurafenib resistance, the latter relying on heparan sulfate proteoglycans (HSPGs) for efficient RTK activation. In this context, heparan sulfation becomes critical for sufficient HSPG expression and loss of SLC35B2 abrogates HSPG synthesis by decreasing the transport of PAPS from cytosol into the Golgi apparatus. As a consequence, activity of multiple RTKs including ERBB3, AXL, and in part also EGFR is diminished, which is associated with re-sensitization toward Vemurafenib. Unfractionated heparin (UFH) and low molecular weight heparin (LMWH) can interfere with the interaction of HS, RTKs, and their ligands and thereby inhibit ERBB3, AXL, and (in the presence of Vemurafenib) EGFR activity, which re-sensitizes resistant melanoma cells toward MAPKis. The pan-ERBB inhibitor Afatinib inhibits the ERBB family of RTKs and shows MAPKi re-sensitization in MITFlow/AXLhigh melanoma cells that are characterized by high YAP1/TAZ activity.
Paper: Suppression of heparan sulfation re-sensitizes YAP1-driven melanoma to MAPK pathway inhibitors. Sebastian M. Dieter, et al. Oncogene. 2022;41(32):3953-3968. PMC9355870, F7
Pathway figure: SLC35B2 is a vulnerability in YAP1-driven MAPKi-resistant, BRAF mutant melanoma
